Anthocyanidin 3-O-(6-O-malonyl-beta-D-glucoside) (cpd14483) in ModelSEED biochemistry

formula C24H20O13R, charge -1, mass 517.0; SMILES *c1cc(-c2[o+]c3cc(O)cc([O-])c3cc2O[C@@H]2O[C@H](COC(=O)CC(=O)[O-])[C@@H](O)[C@H](O)[C@H]2O)ccc1O

KEGG C15540

Formed in:
- H+ + Malonyl-CoA + Anthocyanidin-3-O-D-glucoside <=> CoA + Anthocyanidin 3-O-(6-O-malonyl-beta-D-glucoside) (rxn07220, EC 2.3.1.171)
- Malonyl-CoA + Anthocyanidin 3-O-beta-D-glucoside <=> CoA + Anthocyanidin 3-O-(6-O-malonyl-beta-D-glucoside) (rxn39799)